Regulator: A11/b1 integrin
Type: complex
Organism: Homo sapiens
Identifier: SIGNOR-C168
Members: ITGB1, ITGA11

Targets:
A11/b1 integrin (complex) up-regulates Cell_adhesion (phenotype) (indirect). PMID 25388208
A11/b1 integrin (complex) up-regulates Cell_migration (phenotype) (indirect). PMID 11518510
A11/b1 integrin (complex) up-regulates the activity of PTK2 (indirect). PMID 15688067